Organism: Bordetella bronchiseptica (strain ATCC BAA-588 / NCTC 13252 / RB50) (Alcaligenes bronchisepticus)

Member: Apolipoprotein N-acyltransferase, gene lnt (BB1353), UniProt Q7WMN7, EC 2.3.1.269
  N-terminal S-1,2-diacyl-sn-glyceryl-L-cysteinyl-[lipoprotein] + a glycerophospholipid = N-acyl-S-1,2-diacyl-sn-glyceryl-L-cysteinyl-[lipoprotein] + a 2-acyl-sn-glycero-3-phospholipid + H(+) [RHEA:48228]
  Location: Cell inner membrane; Multi-pass membrane protein
  Function: Catalyzes the phospholipid dependent N-acylation of the N-terminal cysteine of apolipoprotein, the last step in lipoprotein maturation.
  Evidence for the pathway: by sequence model

Pathway: lipoprotein biosynthesis (N-acyl transfer) (protein modification) in Bordetella bronchiseptica (strain ATCC BAA-588 / NCTC 13252 / RB50) (Alcaligenes bronchisepticus).
